mlaB, ABC transporter maintaining OM lipid asymmetry, cytoplasmic STAS component (Escherichia coli K-12)
============================================================

Lipid-related gene in the LIPID MAPS Proteome Database (LMP007588). Gene ID 947954. UniProt P64602.

Synonyms: ECK3180; JW5535; yrbB
Summary: The STAS domain is found in sulfate transporters and anti-sigmas and may bind NTPs. [More information is available at EcoGene: EG12797].
Disruption Phenotype: Mutation confers sensitivity to SDS-EDTA and leads to accumulation of phospholipid in the outer leaflet of the outer membrane. {ECO:0000269 PubMed:19383799}.
Function: Part of the ABC transporter complex MlaFEDB that actively prevents phospholipid accumulation at the cell surface. Probably maintains lipid asymmetry in the outer membrane by retrograde trafficking of phospholipids from the outer membrane to the inner membrane. {ECO:0000269 PubMed:19383799}.
Similarity: Contains 1 STAS domain. {ECO:0000255 PROSITE- ProRule:PRU00198}.
Subcellular Location: Cytoplasm {ECO:0000305 PubMed:19383799}.
Subunit: The complex is composed of two ATP-binding proteins (MlaF), two transmembrane proteins (MlaE), two cytoplasmic solute- binding proteins (MlaB) and a periplamic solute-binding protein (MlaD). {ECO:0000305 PubMed:19383799}.
KEGG pathways: ABC transporters; Phospholipid transport system
GO function: phospholipid transporter activity (IMP)
GO process: cellular response to DNA damage stimulus (IMP); phospholipid transport (IMP); response to antibiotic (IMP)
GO component: cytoplasm (IEA)
Domains: STAS_dom